harringtonin
Homo sapiens, Comparative Toxicogenomics Database, MeSH C062500

Harringtonin results in increased expression of mRNA:
- BBC3, CASP3, CDKN1A, CYP2C19, CYP2E1, CYP3A4, EIF2AK3, ERN1, ID4, NFKB1, TNF, TRAF2 (PMID 32431164)

Harringtonin results in decreased expression of mRNA:
- BAK1, BCL2 (PMID 32431164)

Effects on cell and tissue processes:
- harringtonin promotes the reaction [Bortezomib results in increased apoptotic process], in HL-60 Cells (PMID 17493322)
- harringtonin results in increased apoptotic process, in Hep G2 Cells (PMID 32431164)
- harringtonin results in increased apoptotic process, in Hepatocytes, Cell Line, Tumor (PMID 32431164)
- harringtonin results in decreased cellular metabolic process, in Hep G2 Cells (PMID 32431164)
- harringtonin results in decreased cellular metabolic process, in Hepatocytes, Cell Line, Tumor (PMID 32431164)
- [harringtonin affects mitotic cell cycle process] which results in decreased G2/M transition of mitotic cell cycle, in Hep G2 Cells (PMID 32431164)
- harringtonin affects mitotic cell cycle process, in Hep G2 Cells (PMID 32431164)
- harringtonin affects mitotic cell cycle process, in Hepatocytes, Cell Line, Tumor (PMID 32431164)
- [harringtonin affects mitotic cell cycle process] which affects mitotic G1 phase, in Hep G2 Cells (PMID 32431164)
- [harringtonin affects mitotic cell cycle process] which results in decreased mitotic G1 phase, in Hepatocytes, Cell Line, Tumor (PMID 32431164)
- [harringtonin affects mitotic cell cycle process] which results in increased mitotic S phase, in Hep G2 Cells (PMID 32431164)
